Cnp: innate immunity interactions
Curated in InnateDB. Organism: Mus musculus.

Irf8 interacts with Cnp (physical association; Cnp dna). chromatin immunoprecipitation array, macrophage, ascites, PMID 21731497